Kynurenine (cpd01183) in ModelSEED biochemistry

formula C10H12N2O3, charge 0, mass 208.0; SMILES Nc1ccccc1C(=O)CC([NH3+])C(=O)[O-]; InChIKey YGPSJZOEDVAXAB-UHFFFAOYSA-N

Synonyms: 3-Anthraniloylalanine; L-kynurenine

KEGG C01718; MetaCyc L-KYNURENINE

Formed in:
- H2O + N-Formyl-L-kynurenine <=> Formate + H+ + Kynurenine (rxn19202, EC 3.5.1.9)
Consumed in:
- Glyoxalate + Kynurenine <=> Glycine + 4-(2-Aminophenyl)-2,4-dioxobutanoate (rxn17657, EC 2.6.1.63)
- 2-Oxoglutarate + Kynurenine <=> L-Glutamate + 4-(2-Aminophenyl)-2,4-dioxobutanoate (rxn17658, EC 2.6.1.7)
- H2O + Kynurenine => L-Alanine + H+ + Anthranilate (rxn19993, EC 3.7.1.3)
- NADPH + O2 + H+ + Kynurenine => H2O + NADP + 3-Hydroxykynurenine (rxn19994, EC 1.14.13.9)